Pathway figure: Proposed model of autophagy regulation by  in plants and algae
Paper: Reactive Oxygen Species and Autophagy in Plants and Algae. María Esther Pérez-Pérez, et al. Plant Physiol. 2012 Sep;160(1):156-164. PMC3440194, F1

Caption: Proposed model of autophagy regulation by in plants and algae. The intracellular level of is modulated by different signals, including high-light stress, nutrient limitation, stress, or pathogen infection. ultimately lead to ATG1 activation and hence autophagy induction either via TOR signaling or a TOR-independent mechanism, denoted here as X. This unknown pathway might control autophagy through ATG1 regulation, as reported in mammalian cells for AMPK (SnRK1 in plants), or by a different mechanism as described for the ATG4 protease. See text for details. DPI, Diphenylene iodonium; NF, norflurazon; rap, rapamycin; tun, tunicamycin.
